conserved hypothetical protein (PA0269)

Organism: Pseudomonas aeruginosa PAO1
Location: Unknown
General function: oxidation-reduction process
Specific function: peroxiredoxin activity